Equation: 2 nitric oxide + NADPH + 2 O2 = 2 nitrate + NADP(+) + H(+)
Left side:
- 2 x nitric oxide: CHEBI:16480; formula NO, charge 0; SMILES [N]=O
- 2 x O2 [dioxygen]: CHEBI:15379; formula O2, charge 0; SMILES O=O
- NADPH [NADPH(4−)]: CHEBI:57783; formula C21H26N7O17P3, charge -4; SMILES NC(=O)C1=CN([C@@H]2O[C@H](COP(=O)([O-])OP(=O)([O-])OC[C@H]3O[C@@H](n4cnc5c(N)ncnc54)[C@H](OP(=O)([O-])[O-])[C@@H]3O)[C@@H](O)[C@H]2O)C=CC1
Right side:
- 2 x nitrate: CHEBI:17632; formula NO3, charge -1; SMILES O=[N+]([O-])[O-]
- NADP(+) [NADP(3−)]: CHEBI:58349; formula C21H25N7O17P3, charge -3; SMILES NC(=O)c1ccc[n+]([C@@H]2O[C@H](COP(=O)([O-])OP(=O)([O-])OC[C@H]3O[C@@H](n4cnc5c(N)ncnc54)[C@H](OP(=O)([O-])[O-])[C@@H]3O)[C@@H](O)[C@H]2O)c1
- H(+) [hydron]: CHEBI:15378; formula H, charge 1; SMILES [H+]
Reaction SMILES (left to right): [N]=O.[N]=O.NC(=O)C1=CN([C@@H]2O[C@H](COP(=O)([O-])OP(=O)([O-])OC[C@H]3O[C@@H](N4C=NC5=C4N=CN=C5N)[C@H](OP(=O)([O-])[O-])[C@@H]3O)[C@@H](O)[C@H]2O)C=CC1.O=O.O=O>>O=[N+]([O-])[O-].O=[N+]([O-])[O-].NC(=O)C1=CC=C[N+]([C@@H]2O[C@H](COP(=O)([O-])OP(=O)([O-])OC[C@H]3O[C@@H](N4C=NC5=C4N=CN=C5N)[C@H](OP(=O)([O-])[O-])[C@@H]3O)[C@@H](O)[C@H]2O)=C1.[H+]
Status: approved, chemically balanced.

Enzymes curated in Swiss-Prot (47 proteins, 45 organisms):
- Cupriavidus necator (strain ATCC 17699 / DSM 428 / KCTC 22496 / NCIMB 10442 / H16 / Stanier 337) (Ralstonia eutropha): hmp (P39662; experimental; PMID:10922365)
- Escherichia coli (strain K12): hmp (P24232; experimental; PMID:11751864)
- Saccharomyces cerevisiae (strain ATCC 204508 / S288c) (Baker's yeast): YHB1 (P39676; experimental; PMID:10922365)
- Bacillus anthracis: hmp (Q81T23; by sequence model)
- Bacillus cereus (strain ATCC 10987 / NRS 248): hmp (Q73B49; by sequence model)
- Bacillus cereus (strain ATCC 14579 / DSM 31 / CCUG 7414 / JCM 2152 / NBRC 15305 / NCIMB 9373 / NCTC 2599 / NRRL B-3711): hmp (Q81FW4; by sequence model)
- Bacillus subtilis (strain 168): hmp (P49852; by similarity)
- Bacillus thuringiensis subsp. konkukian (strain 97-27): hmp (Q6HLA6; by sequence model)
- Bordetella bronchiseptica (strain ATCC BAA-588 / NCTC 13252 / RB50) (Alcaligenes bronchisepticus): hmp (Q7WHW5; by sequence model)
- Bordetella parapertussis (strain 12822 / ATCC BAA-587 / NCTC 13253): hmp (Q7TTP2; by sequence model)
- Bordetella pertussis (strain Tohama I / ATCC BAA-589 / NCTC 13251): hmp (Q7TTP0; by sequence model)
- Burkholderia sp. (strain TH2): hmp (Q8GAZ4; by sequence model)
- Candida albicans (strain SC5314 / ATCC MYA-2876) (Yeast): YHB1 (Q59MV9)
- Candida norvegensis (Yeast) (Candida mycoderma): (Q03331)
- Chromobacterium violaceum (strain ATCC 12472 / DSM 30191 / JCM 1249 / CCUG 213 / NBRC 12614 / NCIMB 9131 / NCTC 9757 / MK): hmp (Q7NSD8; by sequence model)
- Deinococcus radiodurans (strain ATCC 13939 / DSM 20539 / JCM 16871 / CCUG 27074 / LMG 4051 / NBRC 15346 / NCIMB 9279 / VKM B-1422 / R1): hmp (Q9RYR5; by sequence model)
- Dickeya dadantii (strain 3937) (Erwinia chrysanthemi (strain 3937)): hmp (Q47266; by similarity)
- Dictyostelium discoideum (Social amoeba): fhbB (Q54D73); fhbA (Q9UAG7)
- Escherichia coli O157:H7: hmp (Q7ABK6; by sequence model)
- Escherichia coli O6:H1 (strain CFT073 / ATCC 700928 / UPEC): hmp (Q8FF30; by sequence model)
- Giardia intestinalis (strain ATCC 50581 / GS clone H7) (Giardia lamblia): hmpA (C6LR75)
- Giardia intestinalis (strain ATCC 50803 / WB clone C6) (Giardia lamblia): hmpA (E2RTZ4)
- Giardia intestinalis (strain P15) (Giardia lamblia): hmpA-2 (E1F8H4); hmpA-1 (E1F8Q4)
- Halalkalibacterium halodurans (strain ATCC BAA-125 / DSM 18197 / FERM 7344 / JCM 9153 / C-125) (Bacillus halodurans): hmp (Q9RC40; by sequence model)
- Oceanobacillus iheyensis (strain DSM 14371 / CIP 107618 / JCM 11309 / KCTC 3954 / HTE831): hmp (Q8ETH0; by sequence model)
- Pectobacterium atrosepticum (strain SCRI 1043 / ATCC BAA-672) (Erwinia carotovora subsp. atroseptica): hmp (Q6D245; by sequence model)
- Photobacterium profundum (strain SS9): hmp (Q6LM37; by sequence model)
- Photorhabdus laumondii subsp. laumondii (strain DSM 15139 / CIP 105565 / TT01) (Photorhabdus luminescens subsp. laumondii): hmp (Q7N215; by sequence model)
- Pseudomonas aeruginosa (strain ATCC 15692 / DSM 22644 / CIP 104116 / JCM 14847 / LMG 12228 / 1C / PRS 101 / PAO1): hmp (Q9I0H4; by sequence model)
- Pseudomonas putida (strain ATCC 47054 / DSM 6125 / CFBP 8728 / NCIMB 11950 / KT2440): hmp (Q88PP0; by sequence model)
- Rhizobium meliloti (strain 1021) (Ensifer meliloti) (Sinorhizobium meliloti): hmp (Q7WUM8; by sequence model)
- Rhodopirellula baltica (strain DSM 10527 / NCIMB 13988 / SH1): hmp (Q7UIY1; by sequence model)
- Salmonella choleraesuis (strain SC-B67): hmp (Q57LF5; by sequence model)
- Salmonella paratyphi A (strain ATCC 9150 / SARB42): hmp (Q5PIH6; by sequence model)
- Salmonella typhi: hmp (Q8Z4M3; by sequence model)
- Salmonella typhimurium (strain LT2 / SGSC1412 / ATCC 700720): hmp (P26353; by similarity)
- Schizosaccharomyces pombe (strain 972 / ATCC 24843) (Fission yeast): SPAC869.02c (Q9URY5)
- Shigella flexneri: hmp (Q7C0F9; by sequence model)
- Vibrio cholerae serotype O1 (strain ATCC 39315 / El Tor Inaba N16961): hmp (Q9KMY3; by similarity)
- Vibrio parahaemolyticus serotype O3:K6 (strain RIMD 2210633): hmp (P40609; by similarity)
- Vibrio vulnificus (strain CMCP6): hmp (Q8DCU2; by sequence model)
- Vibrio vulnificus (strain YJ016): hmp (Q7MH09; by sequence model)
- Xylella fastidiosa (strain 9a5c): hmp (Q9PH91; by sequence model)
- Xylella fastidiosa (strain Temecula1 / ATCC 700964): hmp (Q87F90; by sequence model)
- Yersinia pestis: hmp (Q8ZCR0; by sequence model)

Literature: PMID:9724711, PMID:11751864, PMID:20691663, PMID:10922365, PMID:9756889

Enzyme classification: EC 1.14.12.17, nitric oxide dioxygenase
Gene Ontology function: GO:0008941 nitric oxide dioxygenase [NAD(P)H] activity
Cross-references: EcoCyc R621-RXN; MetaCyc R621-RXN; KEGG R05725
Rhea entry RHEA:19465.
